MEOX1
Organism: Homo sapiens
Identifier: P50221
Protein name: Homeobox protein MOX-1

Regulation collected from pathway and interaction resources:
- PAX1 (Paired box protein Pax-1) activates MEOX1 [DOMINO, HPRD, Lit-BM-17, SIGNOR, SPIKE; PMID 11423130]
- PAX3 (Paired box protein Pax-3) activates MEOX1 [HPRD, Lit-BM-17, SIGNOR; PMID 11423130]
- Signalling regulators without a cited paper, each activates MEOX1: STK17A [Wang]
- FOXP3 (Forkhead box protein P3) regulates transcription of MEOX1 [HTRIdb; PMID 20554955]
- Binding partners, no direction known: CKS1B [HuRI, IntAct; PMID 25416956, 32296183]; CWF19L2 [HuRI, IntAct; PMID 25416956, 32296183]; MAPK9 [HuRI, IntAct; PMID 25416956, 31515488, 32296183]; MID1 [HINT, IntAct; PMID 25910212, 25416956, 31515488]; NEIL2 [HuRI, IntAct; PMID 25416956, 32296183]; UBE2R2 [HuRI, IntAct; PMID 25416956, 32296183]

Intercellular roles and location: intracellular